N-acetylneuraminate lyase (NPL, UniProt Q9BXD5)

Organism: Homo sapiens
EC: 4.1.3.3
Copies in the complex: 4

Function:
Catalyzes the cleavage of N-acetylneuraminic acid (sialic acid) to form pyruvate and N-acetylmannosamine via a Schiff base intermediate. It prevents sialic acids from being recycled and returning to the cell surface. Involved in the N-glycolylneuraminic acid (Neu5Gc) degradation pathway. Although human is not able to catalyze formation of Neu5Gc due to the inactive CMAHP enzyme, Neu5Gc is present in food and must be degraded (By similarity).

Reactions catalysed:
N-Acetylneuraminic acid => N-Acetylmannosamine + Pyruvic acid